Organism: Prochlorococcus marinus (strain SARG / CCMP1375 / SS120)

Member: Glutamyl-tRNA reductase, gene hemA (Pro_0841), UniProt Q7VCA1, EC 1.2.1.70
  (S)-4-amino-5-oxopentanoate + tRNA(Glu) + NADP(+) = L-glutamyl-tRNA(Glu) + NADPH + H(+) [RHEA:12344]
  Function: Catalyzes the NADPH-dependent reduction of glutamyl-tRNA(Glu) to glutamate 1-semialdehyde (GSA).
  Evidence for the pathway: by sequence model
Member: Porphobilinogen deaminase, gene hemC (Pro_0494), UniProt Q7VD89, EC 2.5.1.61
  4 porphobilinogen + H2O = hydroxymethylbilane + 4 NH4(+) [RHEA:13185]
  Cofactors: dipyrromethane
  Evidence for the pathway: by sequence model
Member: Glutamate-1-semialdehyde 2,1-aminomutase, gene hemL (Pro_0482), UniProt Q7VDA1, EC 5.4.3.8
  (S)-4-amino-5-oxopentanoate = 5-aminolevulinate [RHEA:14265]
  Cofactors: pyridoxal 5'-phosphate
  Location: Cytoplasm
  Evidence for the pathway: by sequence model

Pathway: chlorophyll biosynthesis (porphyrin-containing compound metabolism) in Prochlorococcus marinus (strain SARG / CCMP1375 / SS120).
